EC 1.14.11.54: mRNA N1-methyladenine demethylase (BRENDA)
Synonyms: ABH3, AlkB, ALKBH3, alpha-ketoglutarate-dependent dioxygenase alkB homolog 3, PCA-1, prostate cancer antigen-1

You, C.; Wang, P.; Nay, S.L.; Wang, J.; Dai, X.; OConnor, T.R.; Wang, Y. Roles of Aag, Alkbh2, and Alkbh3 in the repair of carboxymethylated and ethylated thymidine lesions (2016), ACS Chem. Biol., 11, 1332-1338.
Organisms: Mus musculus
Protein: Alkbh3 (Q8K1E6)
Substrates and products: N3-ethylthymidine in mRNA + 2-oxoglutarate + O2 -> thymidine in mRNA + ?
Function: physiological function (the absence of Alkbh3 does not lead to a statistically significant change in the transcriptional blockage or mutagenic properties of O2-ethyl-deoxythymidine, O4-ethyl-deoxythymidine, N3-carboxymethyl-deoxythymidine, and O4-carboxymethyl-deoxythymidine in mammalian cells. N3-ethyl-deoxythymidine induces a substantially higher degree of A to U mutation (about 31%) in Alkbh3-deficient cells than in the wildtype background. N3-ethyl-deoxythymidine, but not other lesions, can be repaired by Alkbh3 in mammalian cells)
Source tissue: MEF cell
Names used: ALKBH3; alpha-ketoglutarate-dependent dioxygenase alkB homolog 3

Tasaki, M.; Shimada, K.; Kimura, H.; Tsujikawa, K.; Konishi, N. ALKBH3, a human AlkB homologue, contributes to cell survival in human non-small-cell lung cancer (2011), Br. J. Cancer, 104, 700-706.
Organisms: Homo sapiens
Protein: ALKBH3 (Q96Q83)
Function: physiological function (human adenocarcinomas and squamous cell carcinomas of the lung show overexpression of Alkbh3 and the percentage of cells positive for Alkbh3 also correlates statistically to recurrence-free survival in adenocarcinoma. Knockdown of Alkbh3 by siRNA transfection induces expression of p21WAF1/Cip1 and p27Kip1 in the human lung adenocarcinoma cell line A-549, resulting in cell cycle arrest, senescence and strong suppression of cell growth in vitro. In vivo, peritoneal tumour growth and dissemination is inhibited in nude mice, previously inoculated with the A-549 cell line, by intraperitoneal injection of Alkbh3 siRNA plus atelocollagen)
Source tissue: A-549 cell
Application: medicine (human adenocarcinomas and squamous cell carcinomas of the lung show overexpression of Alkbh3 and the percentage of cells positive for Alkbh3 also correlates statistically to recurrence-free survival in adenocarcinoma. Knockdown of Alkbh3 by siRNA transfection induces expression of p21WAF1/Cip1 and p27Kip1 in the human lung adenocarcinoma cell line A-549, resulting in cell cycle arrest, senescence and strong suppression of cell growth in vitro. In vivo, peritoneal tumour growth and dissemination is inhibited in nude mice, previously inoculated with the A-549 cell line, by intraperitoneal injection of Alkbh3 siRNA plus atelocollagen)
Names used: ALKBH3; alpha-ketoglutarate-dependent dioxygenase alkB homolog 3

Sundheim, O.; Vagbo, C.; Bjoras, M.; Sousa, M.; Talstad, V.; Aas, P.; Drablos, F.; Krokan, H.; Tainer, J.; Slupphaug, G. Human ABH3 structure and key residues for oxidative demethylation to reverse DNA/RNA damage (2006), EMBO J., 25, 3389-3397.
Organisms: Homo sapiens
Protein: ALKBH3 (Q96Q83)
Function: physiological function (1-methyladenine and 3-methylcytosine lesions in DNA/RNA contribute to the cytotoxicity of methylating agents. These lesions are directly reversed by ABH3 in humans)
Crystal structure: structure of the ABH3 catalytic core in complex with iron and 2-oxoglutarate at 1.5 A resolution. The ABH3 structure reveals the beta-strand jelly-roll fold that coordinates a catalytically active iron centre by a conserved His1-X-Asp/Glu-Xn-His2 motif. The structure shows a positively charged DNA/RNA binding groove and a flexible hairpin involved in nucleotide flipping and ss/ds-DNA discrimination, and reveals self-hydroxylation of an active site leucine
Cloning: expression in Escherichia coli
Names used: ABH3

Liefke, R.; Windhof-Jaidhauser, I.M.; Gaedcke, J.; Salinas-Riester, G.; Wu, F.; Ghadimi, M.; Dango, S. The oxidative demethylase ALKBH3 marks hyperactive gene promoters in human cancer cells (2015), Genome Med., 7, 66.
Organisms: Homo sapiens
Protein: ALKBH3 (Q96Q83)
Function: physiological function (ALKBH3 binds to transcription associated locations, such as places of promoter-proximal paused RNA polymerase II and enhancers. ALKBH3 strongly binds to the transcription initiation sites of a small number of highly active gene promoters characterized by high levels of transcriptional regulators, including transcription factors, the Mediator complex, cohesin, histone modifiers, and active histone marks. ALKBH3 does not directly influence the transcription of its target genes, but its depletion induces an upregulation of ALKBH3 non-bound inflammatory genes)
Source tissue: PC-3 cell
Names used: ALKBH3

Dango, S.; Mosammaparast, N.; Sowa, M.E.; Xiong, L.J.; Wu, F.; Park, K.; Rubin, M.; Gygi, S.; Harper, J.W.; Shi, Y. DNA unwinding by ASCC3 helicase is coupled to ALKBH3-dependent DNA alkylation repair and cancer cell proliferation (2011), Mol. Cell, 44, 373-384.
Organisms: Homo sapiens
Protein: ALKBH3 (Q96Q83)
Function: physiological function (ALKBH3 is associated with the activating signal cointegrator complex ASCC. ALKBH3 is overexpressed in various cancers, and both ALKBH3 and ASCC are important for alkylation damage resistance in these tumor cell lines. ASCC3, the largest subunit of ASCC, encodes a 3'-5' DNA helicase, whose activity is crucial for the generation of single-stranded DNA upon which ALKBH3 preferentially functions for dealkylation. In cell lines that are dependent on ALKBH3 and ASCC3 for alkylation damage resistance, loss of ALKBH3 or ASCC3 leads to increased 3-methylcytosine and reduced cell proliferation. ALKBH3 catalytic activity is important for alkylation damage resistance)
Localisation: nucleus
Source tissue: 293-T cell; PC-3 cell

Li, X.; Xiong, X.; Wang, K.; Wang, L.; Shu, X.; Ma, S.; Yi, C. Transcriptome-wide mapping reveals reversible and dynamic N(1)-methyladenosine methylome (2016), Nat. Chem. Biol., 12, 311-316.
Organisms: Homo sapiens
Substrates and products: N1-methyladenine in mRNA + 2-oxoglutarate + O2 -> adenine in mRNA + formaldehyde + succinate + CO2 (N1-methyladenine is prevalent in Homo sapiens mRNA, which shows an N1-methyladenine/adenine ratio of about 0.02%. Methylation of adenine in mRNA is reversible by ALKBH3. Recombinant ALKBH3 protein has robust demethylation activity against a synthetic RNA substrate containing a sitespecifically incorporated m1A modification)
Function: physiological function (N1-methyladenine in mRNA can be reversed by ALKBH3. Adenine methylation responds dynamically to stimuli, and hundreds of stress-induced N1-methyladenine sites can be identified. Knockout and overexpression of ALKBH3 in HEK-293T cells leads to an increased or decreased N1-methyladenine/adenine ratio in mRNA, respectively)

Zhu, C.; Yi, C. Switching demethylation activities between AlkB family RNA/DNA demethylases through exchange of active-site residues (2014), Angew. Chem. Int. Ed. Engl., 53, 3659-3662 .
Organisms: Escherichia coli
Protein: alkB (P05050)
Substrates and products: RNA-N1-methyladenine + 2-oxoglutarate + O2 -> RNA-adenine + formaldehyde + succinate + CO2; RNA-N6-methyladenine + 2-oxoglutarate + O2 -> RNA-adenine + formaldehyde + succinate + CO2
KM: 0.00232 mM for RNA-N1-methyladenine (wild type enzyme, pH and temperature not specified in the publication); 0.00276 mM for RNA-N6-methyladenine (mutant enzyme D135I, pH and temperature not specified in the publication); 0.00347 mM for RNA-N6-methyladenine (mutant enzyme E136L, pH and temperature not specified in the publication); 0.00577 mM for RNA-N6-methyladenine (mutant enzyme D135N, pH and temperature not specified in the publication); 0.01493 mM for RNA-N6-methyladenine (wild type enzyme, pH and temperature not specified in the publication)
kcat: 0.0016 s-1 for RNA-N6-methyladenine (mutant enzyme D135I, pH and temperature not specified in the publication); 0.0017 s-1 for RNA-N6-methyladenine (mutant enzyme D135N, pH and temperature not specified in the publication); 0.0017 s-1 for RNA-N6-methyladenine (mutant enzyme E136L, pH and temperature not specified in the publication); 0.0018 s-1 for RNA-N6-methyladenine (wild type enzyme, pH and temperature not specified in the publication); 0.062 s-1 for RNA-N1-methyladenine (wild type enzyme, pH and temperature not specified in the publication)
kcat/KM: 0.12 mM-1 s-1 for RNA-N6-methyladenine (wild type enzyme, pH and temperature not specified in the publication); 0.3 mM-1 s-1 for RNA-N6-methyladenine (mutant enzyme D135N, pH and temperature not specified in the publication); 0.5 mM-1 s-1 for RNA-N6-methyladenine (mutant enzyme E136L, pH and temperature not specified in the publication); 0.58 mM-1 s-1 for RNA-N6-methyladenine (mutant enzyme D135I, pH and temperature not specified in the publication); 26.7 mM-1 s-1 for RNA-N1-methyladenine (wild type enzyme, pH and temperature not specified in the publication)
Variants: D135I (the mutant shows increased activity with RNA-N6-methyladenine and reduced activity with DNA-N1-methyladenine compared to the wild type enzyme); D135N (the mutant shows increased activity with RNA-N6-methyladenine and reduced activity with DNA-N1-methyladenine compared to the wild type enzyme); E136L (the mutant shows increased activity with RNA-N6-methyladenine and reduced activity with DNA-N1-methyladenine compared to the wild type enzyme)
Names used: AlkB

Ueda, Y.; Kitae, K.; Ooshio, I.; Fusamae, Y.; Kawaguchi, M.; Jingushi, K.; Harada, K.; Hirata, K.; Tsujikawa, K. A real-time PCR-based quantitative assay for 3-methylcytosine demethylase activity of ALKBH3 (2016), Biochem. Biophys. Rep., 5, 476-481 .
Organisms: Homo sapiens
Protein: ALKBH3 (Q96Q83)
Natural substrates and products: N1-methyladenine in mRNA + 2-oxoglutarate + O2 -> adenine in mRNA + formaldehyde + succinate + CO2
Subunits: x * 37000, FLAg-His-tagged enzyme, SDS-PAGE
Cloning: expressed in silkworm pupae
Purification: HisTrap affinity column chromatography, and Mono Q 5/50 GL anion ion exchange column chromatography
Names used: ALKBH3

Beharry, A.A.; Lacoste, S.; OConnor, T.R.; Kool, E.T. Fluorescence monitoring of the oxidative repair of DNA alkylation damage by ALKBH3, a prostate cancer marker (2016), J. Am. Chem. Soc., 138, 3647-3650 .
Organisms: Homo sapiens
Protein: ALKBH3 (Q96Q83)
Natural substrates and products: N1-methyladenine in mRNA + 2-oxoglutarate + O2 -> adenine in mRNA + formaldehyde + succinate + CO2; N1-methyladenine in ssDNA + 2-oxoglutarate + O2 -> adenine in ssDNA + formaldehyde + succinate + CO2
Substrates and products: 5'-dAAAA-1-methyl-AYYAAA + 2-oxoglutarate + O2 -> 5'-dAAAAAYYAAA + formaldehyde + succinate + CO2
Metals and ions: Fe2+ (required)
Localisation: cytosol; nucleus
Source tissue: DU-145 cell
Subunits: x * 37900, calculated from amino acid sequence
Application: medicine (the enzyme is a prostate cancer marker)
Names used: ALKBH3; PCA-1; prostate cancer antigen-1

Woo, H.H.; Chambers, S.K. Human ALKBH3-induced m1A demethylation increases the CSF-1 mRNA stability in breast and ovarian cancer cells (2019), Biochim. Biophys. Acta Gene Regul. Mech., 1862, 35-46 .
Organisms: Homo sapiens
Protein: ALKBH3 (Q96Q83)
Application: medicine (the alteration of ALKBH3 expression regulates the cytokine CSF-1 mRNA stability. Actions of cytokine CSF-1 lead to poor prognosis in ovarian and breast cancers. Demethylation of m1A by ALKBH3 increases the half-life of CSF-1 mRNA without affecting the translation efficiency. Overexpression of ALKBH3 increases CSF-1 expression and the degree of cancer cell invasiveness without affecting cell proliferation or migration)

Esteve-Puig, R.; Climent, F.; Pineyro, D.; Domingo-Domenech, E.; Davalos, V.; Encuentra, M.; Rea, A.; Espejo-Herrera, N.; Soler, M.; Lopez, M.; Ortiz-Barahona, V.; Tapia, G.; Navarro, J.; Cid, J.; Farre, L.; Villanueva, A.; Casanova, I.; Mangues, R. Epigenetic loss of m1A RNA demethylase ALKBH3 in Hodgkin lymphoma targets collagen, conferring poor clinical outcome (2021), Blood, 137, 994-999 .
Organisms: Homo sapiens
Protein: ALKBH3 (Q96Q83)
Application: medicine (ALKBH3 promoter CpG island hypermethylation is most frequent in Hodgkin lymphoma cell lines (44%; 4 of 9), followed by Burkitt lymphoma (38%; 5 of 13), other non-Hodgkin lymphoma cell lines (37%; 12 of 32), and anaplastic large cell lymphoma. ALKBH3 promoter hypermethylation is detected in detected in18% (14 of 80) of the primary Hodgkin lymphoma cases. ALKBH3 CpG island hypermethylation is associated with protein loss. ALKBH3 epigenetic silencing is also associated with COL1A2 and COL1A1 overexpression, whereas an unmethylated ALKBH3 CpG island is linked to the absence of collagen expression. ALKBH3 hypermethylation is associated with shorter overall survival in the studied Hodgkin lymphoma cohort)
Names used: ALKBH3

Chen, Z.; Qi, M.; Shen, B.; Luo, G.; Wu, Y.; Li, J.; Lu, Z.; Zheng, Z.; Dai, Q.; Wang, H. Transfer RNA demethylase ALKBH3 promotes cancer progression via induction of tRNA-derived small RNAs (2019), Nucleic Acids Res., 47, 2533-2545 .
Organisms: Homo sapiens
Protein: ALKBH3 (Q96Q83)
Substrates and products: N1-methyladenine in tRNA + 2-oxoglutarate + O2 -> adenine in tRNA + formaldehyde + succinate + CO2; N3-methylcytidine in tRNA + 2-oxoglutarate + O2 -> cytidine in tRNA + formaldehyde + succinate + CO2
Function: physiological function (ALKBH3 is a 1-methyladenosine and 3-methylcytidine demethylase of tRNA. ALKBH3 can promote cancer cell proliferation, migration and invasion. The m1A demethylated tRNA is more sensitive to angiogenin cleavage, followed by generating tRNA-derived small RNAs around the anticodon regions. in ALKBH3-/- HeLa cells, m1A level of tRNA in cytoplasm, but not in nucleus, is remarkably higher than that of wild type cells. Deletion of ALKBH3 significantly increases the m1A levels of most target tRNAs such as tRNAGluCTC, tRNASeCTCA, tRNAGlyGCC, tRNAHisGTG, tRNASerGCT, tRNAGlnCTG, tRNAValCAC, tRNAArgCCT, tRNALeuCAA, tRNAGlyCCC, tRNAAlaCGC and tRNAeMetCAT. m1A levels of some targets, such as tRNALysCTT and tRNAAsnGTT, are not affected. m3C levels of target tRNA are significantly upregulated in Alkbh3-/- HeLa cells)
Localisation: cytoplasm
Source tissue: DU-145 cell; HEK-293T cell; HeLa cell; Hep-G2 cell; PC-3 cell
Variants: L177A (mutation at the active site, mutant lost its demethylation activity on m1A of tRNA in vitro and in vivo); R122A (mutant is defective in its DNA/RNA binding groove, mutant lost its demethylation activity on m1A of tRNA in vitro and in vivo)

Ueda, Y.; Ooshio, I.; Fusamae, Y.; Kitae, K.; Kawaguchi, M.; Jingushi, K.; Hase, H.; Harada, K.; Hirata, K.; Tsujikawa, K. AlkB homolog 3-mediated tRNA demethylation promotes protein synthesis in cancer cells (2017), Sci. Rep., 7, 42271 .
Organisms: Bombyx mori
Substrates and products: ALKBH3 demethylates 3-meC, 1-meA, and N6-meA in the presence of 2-oxoglutarate and Fe(II). ALKBH3 preferentially demethylates N6-meA in tRNA; N1-methyladenine in mRNA + 2-oxoglutarate + O2 -> adenine in mRNA + formaldehyde + succinate + CO2; N3-methylcytidine in mRNA + 2-oxoglutarate + O2 -> cytidine in mRNA + formaldehyde + succinate + CO2; N6-methyladenine in tRNA + 2-oxoglutarate + O2 -> adenine in tRNA + formaldehyde + succinate + CO2
Function: physiological function (ALKBH3 effectively demethylates 1-meA and 3-meC within endogenously methylated RNA and also N6-methyladenine (N6-meA) in mammalian transfer RNA. ALKBH3-demethylated tRNA significantly enhances protein translation efficiency. ALKBH3 knockdown in human cancer cells impairs cellular proliferation and suppresses the nascent protein synthesis that is usually accompanied by accumulation of the methylated RNAs)
Names used: AlkB homolog 3; ALKBH3